Glycerophospholipid metabolism in Acinetobacter baumannii (strain AYE)

Class: Membrane lipid metabolism

Member: Glycerol-3-phosphate dehydrogenase [NAD(P)+], gene gpsA (ABAYE1223), UniProt B0V862, EC 1.1.1.94
  dihydroxyacetone phosphate + NADH + H(+) => sn-glycerol 3-phosphate + NAD(+) [RHEA:11092]
  dihydroxyacetone phosphate + NADPH + H(+) => sn-glycerol 3-phosphate + NADP(+) [RHEA:11096]
  Location: Cytoplasm
  Function: Catalyzes the reduction of the glycolytic intermediate dihydroxyacetone phosphate (DHAP) to sn-glycerol 3-phosphate (G3P), the key precursor for phospholipid synthesis.
  Evidence for the pathway: by sequence model
